# FGD1 (FYVE, RhoGEF and PH domain containing 1)

Organism: Homo sapiens
Source: PhosphoSitePlus regulatory sites

Modified sites with a known effect (2):
- S205 phosphorylation: LAPRAEAsPSSAAVS | process: cell motility, altered | PMID 21212517
- S207 phosphorylation: PRAEASPsSAAVSSL | process: cytoskeletal reorganization | PMID 35290799

Protein type: GEF; GEF, misc.
UniProt: P98174
